TMEM16;Unknown_function
Organism: Homo sapiens
Source: Almen2009, classes

Members (6):
1. ANO10, ANO2, ANO5, ANO6, ANO7, ANO9